Foxl1 (MGI:MGI:1347469)
GO-CAM causal activity model. Organism: Mus musculus.

Annotated activities:
- Foxl1 has DNA binding [sequence orthology: PMID 7957066]
- Foxl1 has DNA-binding transcription factor activity [author statement supported by traceable reference: PMID 9203584]
- Foxl1 acts causally upstream of or within visceral mesoderm-endoderm interaction involved in midgut development [mutant phenotype: PMID 9203584]
- Foxl1 acts causally upstream of or within regulation of Wnt signaling pathway [mutant phenotype: PMID 11555641]
- Foxl1 acts causally upstream of or within proteoglycan biosynthetic process [mutant phenotype: PMID 11555641]
- Foxl1 acts causally upstream of or within Peyer's patch morphogenesis [mutant phenotype: PMID 12648490]
- Foxl1 acts causally upstream of or within regulation of DNA-templated transcription [author statement supported by traceable reference: PMID 11555641]